Text mining of the figure suggests these Homo sapiens genes: FYN, GRB2, PTEN, ILK, BAD, CTNNB1

Caption: Convergence of signaling pathways. CAM, integrin, and receptor tyrosine kinase signaling can converge in melanoma cells. Mutations in B-Raf can lead to constitutive activation of the ERK/MAP kinase pathway. AKT activation may occur through PTKs or integrins, and there appears to be a signaling feedback to CAM. Broken lines indicate that intermediates are not yet known.
Paper: New Approaches to the Biology of Melanoma. Meenhard Herlyn, et al. Am J Pathol. 2002 Nov;161(5):1949-1957. PMC1850774, F5
Pathway figure: Convergence of signaling pathways
